MNXR154252: Acyl CoA dehydrogenase cis cis hexadec 7 10 dienoyl CoA

Reaction: Trans cis cis hexadeca 2 7 10 trienoyl CoA (MNXM1093124) + FADH2 (MNXM1105762) = Cis cis hexadec 7 10 dienoyl CoA (MNXM1093130) + FAD (MNXM1364149)
Not balanced or not checked.

The same reaction in each source database:
- BiGG ACOAD32f (Acyl CoA dehydrogenase cis cis hexadec 7 10 dienoyl CoA): Flavin adenine dinucleotide reduced + Trans cis cis hexadeca 2 7 10 trienoyl CoA = Flavin adenine dinucleotide oxidized + Cis cis hexadec 7 10 dienoyl CoA
